SynGO synapse annotation of Snap25
Organism: Mus musculus
Type: Gene Ontology causal activity model
Rationale: deletion of SNAP-25 leads to strongly reduced neuron survival, and, in the few surviving cells, impaired arborization, reduced spontaneous release, and complete arrest of evoked release.. Experimental description: Results; "To study the different functionality of SNAP-25 variants, we used Snap-25 null **mice** (Washbourne et al., 2002)." Although SNAP25 is overexpressed, this is only to show that the effect of SNAP25 KO on SV release is really caused by loss of SNAP25.; the species of OE SNAP25 is irrelevant to the species determination therefore.

Annotated activities:
1. activity of Snap25 [cell-based assay, knockout, patch-clamp recording: PMID 17728451]
   part of: synaptic vesicle exocytosis (occurs in glutamatergic synapse (part of hippocampal formation)) [PMID 17728451]

Gene products: Snap25